Kcnk6 (MGI:MGI:1891291)
GO-CAM causal activity model. Organism: Mus musculus.

Annotated activities:
- Kcnk6 acts causally upstream of or within regulation of systemic arterial blood pressure [mutant phenotype: PMID 21876070]
- Kcnk6 acts causally upstream of or within negative regulation of systemic arterial blood pressure [mutant phenotype: PMID 23637138]
- Kcnk6 acts causally upstream of or within regulation of resting membrane potential (occurs in vascular associated smooth muscle cell) [mutant phenotype: PMID 21876070]